AJUBA: pathway-derived functional interactions
Reactome functional interaction network. Organism: Homo sapiens.

- AJUBA acts on [activation, same complex] H3-3A, H3C1, H3C15, H4C1.
- AJUBA acts on [activation, shared input] NCOA3.
- AJUBA acts on [activation] CCNC, CDK8, CREBBP, MED1, MED10, MED12, MED13, MED14, MED16, MED17, MED20, MED23, MED24, MED27, MED30, MED31, MED4, MED6, MED7, NCOA1, NCOA2, NCOA4, PPARG, PPARGC1B.
- AJUBA acts on and is acted on by [activation, catalysis, shared input] NCOA6.
- AJUBA acts on and is acted on by [activation, expression control, same complex] RXRA.
- AJUBA acts on and is acted on by [activation, expression control, shared input] EP300.
- AJUBA acts on and is acted on by [activation, expression control] PPARGC1A.
- AJUBA acts on and is inhibited (-) by [activation, inhibition] CDK5.
- AJUBA is acted on by [activation] CDH1, CTNNA1, CTNNB1, CTNND1, JUP.
- AJUBA is acted on by [catalysis, shared input] ASH2L, DPY30, KDM6A, KMT2C, KMT2D, PAGR1, PAXIP1, RBBP5, WDR5.
- AJUBA is acted on by [expression control] ATF3, BHLHE40, CTCF, ESRRA, FOSL2, FOXA1, FOXA2, HNF4A, HNF4G, HSF1, IRF3, JUN, JUND, MAFF, MAFK, MYC, NR3C1, RAD21, SIN3A, SP1, SREBF1, SREBF2, TAF1, TCF7L2, ZNF274.
- AJUBA is functionally linked, without direction, to [same complex, shared input] ACTR1A, AKAP9, ALMS1, AURKA, CCP110, CDK1, CDK5RAP2, CEP131, CEP135, CEP152, CEP164, CEP192, CEP250, CEP290, CEP41, CEP43, CEP57, CEP63, CEP70, CEP72, CEP76, CEP78, CETN2, CKAP5, CLASP1, CNTRL, CPAP, CSNK1D, CSNK1E, DCTN1, DCTN2, DCTN3, DYNC1H1, DYNC1I2, DYNLL1, HAUS1, HAUS2, HAUS3, HAUS4, HAUS5, HAUS6, HAUS7, HAUS8, HSP90AA1, MAPRE1, NDE1, NEDD1, NEK2, NINL, ODF2, OFD1, PAFAH1B1, PCM1, PCNT, PLK1, PLK4, PPP2R1A, PRKACA, PRKAR2B, SDCCAG8, SFI1, SSNA1, TUBA1A, TUBA4A, TUBB, TUBB4A, TUBB4B, TUBG1, YWHAE, YWHAG.
- AJUBA is functionally linked, without direction, to [same complex] EED, EZH2, HDAC3, NCOR1, RARA, RARG, RBBP4, RBBP7, SUZ12.
- AJUBA is functionally linked, without direction, to [shared input] POLR2A, POLR2B, POLR2C, POLR2D, POLR2E, POLR2F, POLR2G, POLR2H, POLR2I, POLR2J, POLR2K, POLR2L.